MNXR200871: reaction in the MetaNetX namespace

Reaction: (2E,6E)-8-(4-hydroxy-6-methoxy-7-methyl-3-oxo-1,3-dihydro-2-benzofuran-5-yl)-2,6-dimethylocta-2,6-dienoyl-CoA + H2O = (6E)-8-(4-hydroxy-6-methoxy-7-methyl-3-oxo-1,3-dihydro-2-benzofuran-5-yl)-(3R)-hydroxy-2,6-dimethyloct-6-enoyl-CoA
Mass and charge balanced.
Compounds:
- (2E,6E)-8-(4-hydroxy-6-methoxy-7-methyl-3-oxo-1,3-dihydro-2-benzofuran-5-yl)-2,6-dimethylocta-2,6-dienoyl-CoA (MNXM1128981; chebi:167865), C41H54N7O21P3S, charge -4, SMILES COC1=C(C/C=C(\C)CC/C=C(\C)C(=O)SCCNC(=O)CCNC(=O)[C@H](O)C(C)(C)COP(=O)([O-])OP(=O)([O-])OC[C@H]2O[C@@H](N3C=NC4=C3N=CN=C4N)[C@H](O)[C@@H]2OP(=O)([O-])[O-])C(O)=C2C(=O)OCC2=C1C
- H2O (WATER; mnx:WATER), H2O, charge 0, SMILES [H]O[H]
- (6E)-8-(4-hydroxy-6-methoxy-7-methyl-3-oxo-1,3-dihydro-2-benzofuran-5-yl)-(3R)-hydroxy-2,6-dimethyloct-6-enoyl-CoA (MNXM1128982; chebi:167866), C41H56N7O22P3S, charge -4, SMILES COC1=C(C/C=C(\C)CC[C@@H](O)C(C)C(=O)SCCNC(=O)CCNC(=O)[C@H](O)C(C)(C)COP(=O)([O-])OP(=O)([O-])OC[C@H]2O[C@@H](N3C=NC4=C3N=CN=C4N)[C@H](O)[C@@H]2OP(=O)([O-])[O-])C(O)=C2C(=O)OCC2=C1C

The same reaction in each source database:
- Rhea 67228: (6E)-8-(4-hydroxy-6-methoxy-7-methyl-3-oxo-1,3-dihydro-2-benzofuran-5-yl)-(3R)-hydroxy-2,6-dimethyloct-6-enoyl-CoA = (2E,6E)-8-(4-hydroxy-6-methoxy-7-methyl-3-oxo-1,3-dihydro-2-benzofuran-5-yl)-2,6-dimethylocta-2,6-dienoyl-CoA + H2O
